Curated chemical-gene interactions, Comparative Toxicogenomics Database
Organism: Mus musculus

Effects on cell and tissue processes:
- the compound inhibits the reaction [Zinc results in increased calcium channel activity], in Lung, Neurons (PMID 20133428)
- the compound inhibits the reaction [Cadmium results in increased channel activity], in Lung, Neurons (PMID 20133428)
- the compound inhibits the reaction [Copper results in increased channel activity], in Lung, Neurons (PMID 20133428)

Compound: 4-(4-chlorophenyl)-3-methylbut-3-en-2-oxime (MeSH C000602225)
